Pathway figure: Crosstalk between ferroptosis and apoptosis, necroptosis, autophagy, and pyroptosis in MASLD/MASH
Paper: Involvement of ferroptosis in metabolic dysfunction-associated steatohepatitis-related liver diseases. Yiran Liu, et al. J Mol Med (Berl). 2025 Oct 6;103(11-12). PMC12675734, F3
Candidate Homo sapiens genes, from OCR of the figure and alias matching: SLC7A11, GPX4, RIPK1, RIPK3, MLKL, NCOA4

Caption: Crosstalk between ferroptosis and apoptosis, necroptosis, autophagy, and pyroptosis in MASLD/MASH. (a) Apoptosis. The amplification loop of liver damage induced by the interplay between ferroptosis and apoptosis. (b) Necroptosis. Iron overload and GPX4 degradation can regulate both necroptosis and ferroptosis. (c) Autophagy. Dysregulated autophagy, including ferritinophagy, mitophagy, and lipophagy, mediates iron overload, ROS generation, and lipid peroxidation to induce ferroptosis in MASH/MASLD. (d) Pyroptosis. The DAMPs generated from pyroptosis activate the cGAS-STING pathway to induce ferroptosis, which in turn generates more DAMPs. RIPK, receptor-interacting protein kinase; MLKL, mixed-lineage-like kinase; 4-HNE, 4-hydroxynonenal; MDA, malondialdehyde; DAMP, damage-associated molecular pattern; mtDNA, mitochondrial DNA; NCOA4, nuclear receptor coactivator 4; ROS, reactive oxygen species
